MNXR100306: Glyoxylate exchange

Reaction: glyoxylate (MNXM69) [side 1] = glyoxylate (MNXM69) [side 2]
Mass and charge balanced. Transport between compartments.

The same reaction in each source database:
- BiGG EX_glx_e (Glyoxylate exchange): Glyoxylate [model boundary] = Glyoxylate [extracellular]
- BiGG GLXt (Glyoxylate transport): Glyoxylate [extracellular] = Glyoxylate [cytosol]
- BiGG GLXt_h (Glyoxylate transport from chloroplast to the cytosol): Glyoxylate [cytosol] = Glyoxylate [chloroplast]
- BiGG GLXtm (Glyoxylate transport, mitochondrial): Glyoxylate [mitochondrion] = Glyoxylate [cytosol]
- BiGG GLXtp (Glyoxylate transport peroxisomal): Glyoxylate [peroxisome] = Glyoxylate [cytosol]
- MetaCyc RXN0-1982: glyoxylate [outside] => glyoxylate [inside]
- Rhea 29723: glyoxylate(in) = glyoxylate(out)
- SABIO-RK 12466: Glyoxylate [inside] <=> Glyoxylate [outside]
- ModelSEED rxn09839 (glyoxylate transport, peroxisomal; GLXtp; RXN0-1982.cp; glyoxylate transport): Glyoxalate [inside] = Glyoxalate [outside]
- ModelSEED rxn13305 (TRANS-RXNAVI-26408.ce.brachyexp.GLYOX_GLYOX; RXN0-1982.cp; glyoxylate transport): Glyoxalate [inside] = Glyoxalate [outside]
- ModelSEED rxn28610 (RXN0-1982.cp; glyoxylate transport): Glyoxalate [outside] = Glyoxalate [inside]
- ModelSEED rxn34139 (JM_Cre_661; RXN0-1982.cp; glyoxylate transport): Glyoxalate [inside] = Glyoxalate [outside]
- ModelSEED rxn34224 (glyoxylate transport, peroxisomal; RXN0-1982.cp; R_GLXtg; glyoxylate transport): Glyoxalate [inside] = Glyoxalate [outside]
- VMH GLXte: glyoxylate [cytosol] => glyoxylate [extracellular]
- VMH GLXtm: glyoxylate [cytosol] => glyoxylate [mitochondrion]
- VMH GLXtp: glyoxylate [cytosol] => glyoxylate [peroxisome]
